Organism: Homo sapiens

Regulation collected from pathway and interaction resources:
- Signalling regulators without a cited paper, each activates [this gene product]: LCK [Wang]; PAK1 [PhosphoNetworks, Wang]
- AR (Androgen receptor) regulates transcription of [this gene product] [HTRIdb; PMID 20610535]
- E2F4 (Transcription factor E2F4) regulates transcription of [this gene product] [HTRIdb; PMID 17531812]
- ESR1 (Estrogen receptor) induces transcription of [this gene product] [DoRothEA-A, HTRI, HTRIdb, PAZAR, DoRothEA confidence A; PMID 20034404]
- FOXP3 (Forkhead box protein P3) regulates transcription of [this gene product] [HTRIdb; PMID 20554955]
- Binding partners, no direction known: SETDB1 [HPRD, SPIKE; PMID 16169070]

Intercellular roles and location: intracellular

Target: TRIM16
Identifier: O95361
Protein name: E3 ubiquitin-protein ligase TRIM16